Source: MetaCyc pathway diagram

Processes:
1. chorismate + gln <=> glu + 4-amino-4-deoxychorismate
   catalysed by: aminodeoxychorismate synthase [mitochondrion]; Pab; aminodeoxychorismate synthase [chromoplast]; 4-amino-4-deoxychorismate synthase (PabA, PabB) (needs or is activated by Mg2+) (inhibited by 6-diazo-5-oxonorleucine, cycloheptadienyl)
2. 4-amino-4-deoxychorismate <=> pyruvate + H+ + 4-aminobenzoate
   catalysed by: PabC; 4-amino-4-deoxychorismate lyase; aminodeoxychorismate lyase [chloroplast]; aminodeoxychorismate lyase

Pathway name: 4-aminobenzoate biosynthesis I

Identifier: PWY-6543
